Organism: Escherichia coli K-12 MG1655
EC: 1.1.99.14
General function: Involved in catalytic activity
Specific function: Specific function unknown

## Reactions
Glycolic acid + an oxidized electron-transfer flavoprotein => Reduced acceptor + Glyoxylic acid
2 Glycolic acid + 2 an oxidized electron-transfer flavoprotein => 2 Reduced acceptor + 2 Glyoxylic acid
Glycolic acid + Menaquinone 8 => Glyoxylic acid + Menaquinol 8

## Pathways
glycolate and glyoxylate degradation (PW000827); Glyoxylate and dicarboxylate metabolism (ec00630)

## Metabolites
2-Demethylmenaquinol 8; 2-Demethylmenaquinone 8; Glycolate; Glycolic acid; Glyoxylic acid; Hydrogen peroxide; Menaquinol 8; Oxygen; Ubiquinol-8; Ubiquinone-8

## Gene Ontology
Function: adenyl nucleotide binding; binding; catalytic activity; FAD or FADH2 binding; nucleoside binding; oxidoreductase activity; purine nucleoside binding

## References
PMID 9278503, PMID 16738553, PMID 8606183, PMID 16397293

Protein: Glycolate oxidase subunit glcE (glcE, b4468, UniProt P52073)